Curated chemical-gene interactions, Comparative Toxicogenomics Database
Organism: Danio rerio

The compound results in decreased expression of mRNA:
- kdr, nrp1a (PMID 15741222)

The compound results in increased activity of protein:
- smpd2a (PMID 15741222)

Interactions in context:
- SMPD2 protein promotes the reaction [the compound results in decreased expression of KDR mRNA] (PMID 15741222)
- sphingosine 1-phosphate inhibits the reaction [the compound results in decreased expression of KDR mRNA] (PMID 15741222)
- sphingosine 1-phosphate inhibits the reaction [the compound results in decreased expression of NRP1 mRNA] (PMID 15741222)

Compound: Thalidomide (MeSH D013792)
